The Plant/Algal/Chlorella Nitrate Transporter Accessory Protein (Nar2.1) Family (TC 8.A.20)

Transporter Classification Database family. Class 8: Accessory Factors Involved in Transport; subclass 8.A: Auxiliary transport proteins. 7 transport systems.

8.A.20.1.1  WR3; wound responsive protein-3 or NAR2.1, an accessory protein for transport via 2.A.1.8.12 (Yong et al., 2010). It has 210 aas and 2 TMSs, N- and C-terminal. It may act as a dual component transporter with NTR2.1 and is required for high-affinity nitrate transport. It acts as a repressor of lateral root initiation and may be involved in targeting NRT2 proteins to the plasma membrane.
Example: WR3 of Arabidopsis thaliana (Q9FGS5) [Plants]
Protein: NRT3.1 (Q9FGS5) - High-affinity nitrate transporter 3.1 - Arabidopsis thaliana (Mouse-ear cress) - 2 TMS - Cell membrane / Single-pass membrane protein
PMIDs: 10718197, 16980702, 16415212, 17012411, 17573350, 19704673, 20561257

8.A.20.1.2  High-affinity sodium-dependent nitrate transporter accessory protein, NAR2, of 211 aas and 2 TMSs, one N-terminal and one C-terminal (Rubio et al. 2019). It functions with NO3- transporter with TC# 2.A.1.8.18.
Example: NAR2 of Zostera marina
Protein: KMZ59910.1 - High-affinity nitrate transporter accessory protein - Zostera marina - 2 TMS

8.A.20.1.3  High-affinity nitrate transporter of 245 aas and 2 TMSs, N- and C-terminal.
Example: Putative nitrate transporter of Raphidocelis subcapitata
Substrates: nitric acid
Protein: GBF99282.1 - high-affinity nitrate transporter - Raphidocelis subcapitata - 2 TMS

8.A.20.2.1  Homologue of NAR2.1 with 259 aas and 2 TMSs, N- and C-terminal.
Example: NAR2.1 homologue of Chlamydomonas reinhardtii (A8J4P7) [Algae]
Protein: CHLRE_09g410900v5 (A8J4P7) - Predicted protein - Chlamydomonas reinhardtii - 2 TMS
PMIDs: 17932292

8.A.20.2.2  Uncharacterized protein of 337 aas and 2 TMSs, one N-terminal and one C-terminal.
Example: UP of Dunaliella salina
Protein: KAF5839021.1 - hypothetical protein DUNSADRAFT_1798 - Dunaliella salina - 1 TMS

8.A.20.3.1  Homologue of NAR2.1 of 210aas and 2 TMSs, N- and C-terminal.
Example: NAR2.1 homologue of Chlorella variabilis (E1ZNI7) [Bacteria]
Protein: CHLNCDRAFT_138676 (E1ZNI7) - Putative uncharacterized protein - Chlorella variabilis - 1 TMS

8.A.20.3.2  Uncharacterized protein of 211 aas and 2 TMSs, N- and C-terminal.
Example: UP of Coccomyxa subellipsoidea
Substrates: nitric acid
Protein: XP_005646384.1 - hypothetical protein COCSUDRAFT_47957 - Coccomyxa subellipsoidea C-169 - 2 TMS